Sult1d1 (MGI:MGI:1926341)
Organism: Mus musculus
Type: Gene Ontology causal activity model

Annotated activities:
- Sult1d1 has aryl sulfotransferase activity [direct assay: PMID 9647753]
- Sult1d1 acts causally upstream of or within sulfation [direct assay: PMID 19548878]
- Sult1d1 acts causally upstream of or within sulfate assimilation [direct assay: PMID 9647753]
- Sult1d1 has sulfotransferase activity [direct assay: PMID 19548878]